Tyrosine metabolism; rn00643 Styrene degradation; rn01100 Metabolic pathways; rn01120 Microbial metabolism in diverse environments in Acinetobacter baumannii ATCC 19606 = CIP 70.34 = JCM 6841
Subsystem of Curated model of A. baumannii ATCC 19606 (BioModels MODEL2406250008), a genome-scale metabolic model of Acinetobacter baumannii ATCC 19606 = CIP 70.34 = JCM 6841. It holds 2 reactions and 2 genes.

- 4-Maleylacetoacetate → 4-Fumarylacetoacetate in the cytoplasm. 4-Maleylacetoacetate cis-trans-isomerase (EC 5.2.1.2), encoded by PROKKA_01309.
- 4-Fumarylacetoacetate + H2O → Acetoacetate + Fumarate in the cytoplasm. 4-fumarylacetoacetate fumarylhydrolase (EC 3.7.1.2), encoded by PROKKA_01308.